Taurine and Hypotaurine Biosynthesis (SMP0002379, PW002480)

Organism: Saccharomyces cerevisiae
Category: Metabolite Pathway / Metabolic

Description
The biosynthesis of taurine and hypotaurine is processed by the same protein, glutamate decarboxylase. Hypotaurine is produced by 3-sulfino-L-alanine reacting with glutamate decarboxylase resulting in the release of carbon dioxide and hypotaurine. Taurine is produced by L-cysteate reacting with a glutamate decarboxylase resulting in the release of Taurine and carbon dioxide

Reactions
1. 3-Sulfinoalanine => Hypotaurine + Carbon dioxide; catalysed by Glutamate decarboxylase (GAD1); EC 4.1.1.15
2. 3-Sulfinoalanine => Cysteic acid; spontaneous; in Nucleus
3. Cysteic acid => Taurine + Carbon dioxide; catalysed by Glutamate decarboxylase (GAD1)

Proteins
Glutamate decarboxylase (GAD1, Q04792)

Metabolites
3-Sulfinoalanine; Carbon dioxide; Cysteic acid; Hypotaurine; Taurine

References
PMID 26476454, PMID 10592173, PMID 9169872, PMID 24374639, PMID 14562106